Organism: Homo sapiens

Steps (the source gives no order):

1. ATP + NAD+ → ADP + NADP+ + H+
ATP + NAD+ → NADP+ + ADP + H+
Takes place in: cytosol
Catalyst: putative inorganic polyphosphate/ATP-NAD kinase (NADK) (EC 2.7.1.23)

2. NADP+ + NADH + H+[out] → NADPH + NAD+ + H+[in]
NADP+ [mitochondrial intermembrane space] + H+ [cytosol] + NADH [mitochondrial intermembrane space] → H+ [mitochondrial intermembrane space] + NADPH [mitochondrial intermembrane space] + NAD+ [mitochondrial intermembrane space]
Catalyst: NAD(P) transhydrogenase, mitochondrial (NNT) [mitochondrial inner membrane] (EC 1.6.1.2)

3. NADP+ + H2O → NAD+ + phosphate
NADP+ + H2O → NAD+ + phosphate
Takes place in: cytosol
Catalyst: PACPL1 (ACP6) [mitochondrion] | Acid phosphatase-like protein 2 (PXYLP1) (EC 3.1.3.-)

Genes (4): ACP6, NADK, NNT, PXYLP1

Pathway: NAD phosphorylation and dephosphorylation
HumanCyc (Pathway Commons 12) NADPHOS-DEPHOS-PWY